Pathway: LPS lipid A biosynthesis
Organism: Synechococcus sp. (strain RCC307)

Class: Bacterial outer membrane biogenesis

Member: Bifunctional protein GlmU, gene glmU (SynRCC307_1148), UniProt A5GT42, EC 2.7.7.23, 2.3.1.157
  alpha-D-glucosamine 1-phosphate + acetyl-CoA = N-acetyl-alpha-D-glucosamine 1-phosphate + CoA + H(+) [RHEA:13725]
  N-acetyl-alpha-D-glucosamine 1-phosphate + UTP + H(+) = UDP-N-acetyl-alpha-D-glucosamine + diphosphate [RHEA:13509]
  Cofactors: Mg(2+)
  Location: Cytoplasm
  Function: Catalyzes the last two sequential reactions in the de novo biosynthetic pathway for UDP-N-acetylglucosamine (UDP-GlcNAc). The C-terminal domain catalyzes the transfer of acetyl group from acetyl coenzyme A to glucosamine-1-phosphate (GlcN-1-P) to produce N-acetylglucosamine-1-phosphate (GlcNAc-1-P), which is converted into UDP-GlcNAc by the transfer of uridine 5-monophosphate (from uridine 5-triphosphate), a reaction catalyzed by the N-terminal domain.
  Evidence for the pathway: by sequence model
